UDP-N-acetyl-D-galactosamine Biosynthesis

ModelSEED biochemistry holds 20 reactions in this class.

Broader classes: UDP-sugar Biosynthesis; Sugar Nucleotide Biosynthesis; Sugar Biosynthesis; Carbohydrate Biosynthesis

Pathways whose reactions all fall in this class (5):
- D-sorbitol biosynthesis I (3 reactions)
- UDP-N-acetyl-D-galactosamine biosynthesis I (2 reactions)
- UDP-N-acetyl-D-galactosamine biosynthesis II (15 reactions)
- UDP-N-acetyl-D-galactosamine biosynthesis III (8 reactions)
- UDP-N-acetyl-D-glucosamine biosynthesis II (12 reactions)